Niridazole
KEGG compound C19268

Properties
- Formula: C6H6N4O3S
- Exact mass: 214.0161
- Mol weight: 214.20

Comment
- Same as: D05170

Cross-references
- CAS: 61-57-4
- PubChem: 124489940
